# bride of doubletime
KEGG ortholog K27238
Symbol: BDBT

[Pathways]
  Circadian rhythm - fly (map04711)

[Functional classification]
  KEGG Orthology (KO) > Brite Hierarchies > Protein families: genetic information processing > Chaperones and folding catalysts
  Chaperones and folding catalysts > Protein folding catalysts > Peptidyl prolyl isomerase > FKBP

[Genes in model organisms]
  Drosophila melanogaster (fruit fly): Bdbt

[References]
  Fan JY et al. Noncanonical FK506-binding protein BDBT binds DBT to enhance its circadian function and forms foci at night. Neuron 80:984-96 (2013) PMID:24210908
